Organism: Bos taurus

Pathways
Cardiolipin Biosynthesis CL(22:5(4Z,7Z,10Z,13Z,16Z)/18:0/22:5(4Z,7Z,10Z,13Z,16Z)/22:5(7Z,10Z,13Z,16Z,19Z)) (SMP0080072); Cardiolipin Biosynthesis CL(22:5(4Z,7Z,10Z,13Z,16Z)/18:0/22:5(4Z,7Z,10Z,13Z,16Z)/22:6(4Z,7Z,10Z,13Z,16Z,19Z)) (SMP0080073); Cardiolipin Biosynthesis CL(22:5(4Z,7Z,10Z,13Z,16Z)/18:0/22:5(7Z,10Z,13Z,16Z,19Z)/16:0) (SMP0080074); Cardiolipin Biosynthesis CL(22:5(4Z,7Z,10Z,13Z,16Z)/18:0/22:5(7Z,10Z,13Z,16Z,19Z)/16:1(9Z)) (SMP0080075); Cardiolipin Biosynthesis CL(22:5(4Z,7Z,10Z,13Z,16Z)/18:0/22:5(7Z,10Z,13Z,16Z,19Z)/18:0) (SMP0080076); Cardiolipin Biosynthesis CL(22:5(4Z,7Z,10Z,13Z,16Z)/18:0/22:5(7Z,10Z,13Z,16Z,19Z)/18:1(11Z)) (SMP0080077); Cardiolipin Biosynthesis CL(22:5(4Z,7Z,10Z,13Z,16Z)/18:0/22:5(7Z,10Z,13Z,16Z,19Z)/18:1(9Z)) (SMP0080078); Cardiolipin Biosynthesis CL(22:5(4Z,7Z,10Z,13Z,16Z)/18:0/22:5(7Z,10Z,13Z,16Z,19Z)/18:2(9Z,12Z)) (SMP0080079); Cardiolipin Biosynthesis CL(22:5(4Z,7Z,10Z,13Z,16Z)/18:0/22:5(7Z,10Z,13Z,16Z,19Z)/20:4(5Z,8Z,11Z,14Z)) (SMP0080080); Cardiolipin Biosynthesis CL(22:5(4Z,7Z,10Z,13Z,16Z)/18:0/22:5(7Z,10Z,13Z,16Z,19Z)/22:5(4Z,7Z,10Z,13Z,16Z)) (SMP0080081); Cardiolipin Biosynthesis CL(22:5(4Z,7Z,10Z,13Z,16Z)/18:0/22:5(7Z,10Z,13Z,16Z,19Z)/22:5(7Z,10Z,13Z,16Z,19Z)) (SMP0080082); Cardiolipin Biosynthesis CL(22:5(4Z,7Z,10Z,13Z,16Z)/18:0/22:5(7Z,10Z,13Z,16Z,19Z)/22:6(4Z,7Z,10Z,13Z,16Z,19Z)) (SMP0080083); Cardiolipin Biosynthesis CL(22:5(4Z,7Z,10Z,13Z,16Z)/18:0/22:6(4Z,7Z,10Z,13Z,16Z,19Z)/18:0) (SMP0080084); Cardiolipin Biosynthesis CL(22:5(4Z,7Z,10Z,13Z,16Z)/18:0/22:6(4Z,7Z,10Z,13Z,16Z,19Z)/22:5(4Z,7Z,10Z,13Z,16Z)) (SMP0080085); Cardiolipin Biosynthesis CL(22:5(4Z,7Z,10Z,13Z,16Z)/18:0/22:6(4Z,7Z,10Z,13Z,16Z,19Z)/22:5(7Z,10Z,13Z,16Z,19Z)) (SMP0080086); Cardiolipin Biosynthesis CL(22:5(4Z,7Z,10Z,13Z,16Z)/18:0/22:6(4Z,7Z,10Z,13Z,16Z,19Z)/22:6(4Z,7Z,10Z,13Z,16Z,19Z)) (SMP0080087); Cardiolipin Biosynthesis CL(22:5(4Z,7Z,10Z,13Z,16Z)/18:1(11Z)/22:5(4Z,7Z,10Z,13Z,16Z)/18:1(11Z)) (SMP0080088); Cardiolipin Biosynthesis CL(22:5(4Z,7Z,10Z,13Z,16Z)/18:1(11Z)/22:5(4Z,7Z,10Z,13Z,16Z)/18:1(9Z)) (SMP0080089); Cardiolipin Biosynthesis CL(22:5(4Z,7Z,10Z,13Z,16Z)/18:1(11Z)/22:5(4Z,7Z,10Z,13Z,16Z)/18:2(9Z,12Z)) (SMP0080090); Cardiolipin Biosynthesis CL(22:5(4Z,7Z,10Z,13Z,16Z)/18:1(11Z)/22:5(4Z,7Z,10Z,13Z,16Z)/20:4(5Z,8Z,11Z,14Z)) (SMP0080091); Cardiolipin Biosynthesis CL(22:5(4Z,7Z,10Z,13Z,16Z)/18:1(11Z)/22:5(4Z,7Z,10Z,13Z,16Z)/22:5(4Z,7Z,10Z,13Z,16Z)) (SMP0080092); Cardiolipin Biosynthesis CL(22:5(4Z,7Z,10Z,13Z,16Z)/18:1(11Z)/22:5(4Z,7Z,10Z,13Z,16Z)/22:5(7Z,10Z,13Z,16Z,19Z)) (SMP0080093); Cardiolipin Biosynthesis CL(22:5(4Z,7Z,10Z,13Z,16Z)/18:1(11Z)/22:5(4Z,7Z,10Z,13Z,16Z)/22:6(4Z,7Z,10Z,13Z,16Z,19Z)) (SMP0080094); Cardiolipin Biosynthesis CL(22:5(4Z,7Z,10Z,13Z,16Z)/18:1(11Z)/22:5(7Z,10Z,13Z,16Z,19Z)/16:0) (SMP0080095); Cardiolipin Biosynthesis CL(22:5(4Z,7Z,10Z,13Z,16Z)/18:1(11Z)/22:5(7Z,10Z,13Z,16Z,19Z)/16:1(9Z)) (SMP0080096); Cardiolipin Biosynthesis CL(22:5(4Z,7Z,10Z,13Z,16Z)/18:1(11Z)/22:5(7Z,10Z,13Z,16Z,19Z)/18:0) (SMP0080097); Cardiolipin Biosynthesis CL(22:5(4Z,7Z,10Z,13Z,16Z)/18:1(11Z)/22:5(7Z,10Z,13Z,16Z,19Z)/18:1(11Z)) (SMP0080098); Cardiolipin Biosynthesis CL(22:5(4Z,7Z,10Z,13Z,16Z)/18:1(11Z)/22:5(7Z,10Z,13Z,16Z,19Z)/18:1(9Z)) (SMP0080099); Cardiolipin Biosynthesis CL(22:5(4Z,7Z,10Z,13Z,16Z)/18:1(11Z)/22:5(7Z,10Z,13Z,16Z,19Z)/18:2(9Z,12Z)) (SMP0080100); Cardiolipin Biosynthesis CL(22:5(4Z,7Z,10Z,13Z,16Z)/18:1(11Z)/22:5(7Z,10Z,13Z,16Z,19Z)/20:4(5Z,8Z,11Z,14Z)) (SMP0080101); Cardiolipin Biosynthesis CL(22:5(4Z,7Z,10Z,13Z,16Z)/18:1(11Z)/22:5(7Z,10Z,13Z,16Z,19Z)/22:5(4Z,7Z,10Z,13Z,16Z)) (SMP0080102); Cardiolipin Biosynthesis CL(22:5(4Z,7Z,10Z,13Z,16Z)/18:1(11Z)/22:5(7Z,10Z,13Z,16Z,19Z)/22:5(7Z,10Z,13Z,16Z,19Z)) (SMP0080103); Cardiolipin Biosynthesis CL(22:5(4Z,7Z,10Z,13Z,16Z)/18:1(11Z)/22:5(7Z,10Z,13Z,16Z,19Z)/22:6(4Z,7Z,10Z,13Z,16Z,19Z)) (SMP0080104); Cardiolipin Biosynthesis CL(22:5(4Z,7Z,10Z,13Z,16Z)/18:1(11Z)/22:6(4Z,7Z,10Z,13Z,16Z,19Z)/18:1(11Z)) (SMP0080105); Cardiolipin Biosynthesis CL(22:5(4Z,7Z,10Z,13Z,16Z)/18:1(11Z)/22:6(4Z,7Z,10Z,13Z,16Z,19Z)/18:1(9Z)) (SMP0080106); Cardiolipin Biosynthesis CL(22:5(4Z,7Z,10Z,13Z,16Z)/18:1(11Z)/22:6(4Z,7Z,10Z,13Z,16Z,19Z)/22:5(4Z,7Z,10Z,13Z,16Z)) (SMP0080107); Cardiolipin Biosynthesis CL(22:5(4Z,7Z,10Z,13Z,16Z)/18:1(11Z)/22:6(4Z,7Z,10Z,13Z,16Z,19Z)/22:5(7Z,10Z,13Z,16Z,19Z)) (SMP0080108); Cardiolipin Biosynthesis CL(22:5(4Z,7Z,10Z,13Z,16Z)/18:1(11Z)/22:6(4Z,7Z,10Z,13Z,16Z,19Z)/22:6(4Z,7Z,10Z,13Z,16Z,19Z)) (SMP0080109); Cardiolipin Biosynthesis CL(22:5(4Z,7Z,10Z,13Z,16Z)/18:1(9Z)/22:5(4Z,7Z,10Z,13Z,16Z)/18:1(9Z)) (SMP0080110); Cardiolipin Biosynthesis CL(22:5(4Z,7Z,10Z,13Z,16Z)/18:1(9Z)/22:5(4Z,7Z,10Z,13Z,16Z)/18:2(9Z,12Z)) (SMP0080111); Cardiolipin Biosynthesis CL(22:5(4Z,7Z,10Z,13Z,16Z)/18:1(9Z)/22:5(4Z,7Z,10Z,13Z,16Z)/20:4(5Z,8Z,11Z,14Z)) (SMP0080112); Cardiolipin Biosynthesis CL(22:5(4Z,7Z,10Z,13Z,16Z)/18:1(9Z)/22:5(4Z,7Z,10Z,13Z,16Z)/22:5(4Z,7Z,10Z,13Z,16Z)) (SMP0080113); Cardiolipin Biosynthesis CL(22:5(4Z,7Z,10Z,13Z,16Z)/18:1(9Z)/22:5(4Z,7Z,10Z,13Z,16Z)/22:5(7Z,10Z,13Z,16Z,19Z)) (SMP0080114); Cardiolipin Biosynthesis CL(22:5(4Z,7Z,10Z,13Z,16Z)/18:1(9Z)/22:5(4Z,7Z,10Z,13Z,16Z)/22:6(4Z,7Z,10Z,13Z,16Z,19Z)) (SMP0080115); Cardiolipin Biosynthesis CL(22:5(4Z,7Z,10Z,13Z,16Z)/18:1(9Z)/22:5(7Z,10Z,13Z,16Z,19Z)/16:0) (SMP0080116); Cardiolipin Biosynthesis CL(22:5(4Z,7Z,10Z,13Z,16Z)/18:1(9Z)/22:5(7Z,10Z,13Z,16Z,19Z)/16:1(9Z)) (SMP0080117); Cardiolipin Biosynthesis CL(22:5(4Z,7Z,10Z,13Z,16Z)/18:1(9Z)/22:5(7Z,10Z,13Z,16Z,19Z)/18:0) (SMP0080118); Cardiolipin Biosynthesis CL(22:5(4Z,7Z,10Z,13Z,16Z)/18:1(9Z)/22:5(7Z,10Z,13Z,16Z,19Z)/18:1(11Z)) (SMP0080119); Cardiolipin Biosynthesis CL(22:5(4Z,7Z,10Z,13Z,16Z)/18:1(9Z)/22:5(7Z,10Z,13Z,16Z,19Z)/18:1(9Z)) (SMP0080120); Cardiolipin Biosynthesis CL(22:5(4Z,7Z,10Z,13Z,16Z)/18:1(9Z)/22:5(7Z,10Z,13Z,16Z,19Z)/18:2(9Z,12Z)) (SMP0080121); Cardiolipin Biosynthesis CL(22:5(4Z,7Z,10Z,13Z,16Z)/18:1(9Z)/22:5(7Z,10Z,13Z,16Z,19Z)/20:4(5Z,8Z,11Z,14Z)) (SMP0080122); Cardiolipin Biosynthesis CL(22:5(4Z,7Z,10Z,13Z,16Z)/18:1(9Z)/22:5(7Z,10Z,13Z,16Z,19Z)/22:5(4Z,7Z,10Z,13Z,16Z)) (SMP0080123); Cardiolipin Biosynthesis CL(22:5(4Z,7Z,10Z,13Z,16Z)/18:1(9Z)/22:5(7Z,10Z,13Z,16Z,19Z)/22:5(7Z,10Z,13Z,16Z,19Z)) (SMP0080124); Cardiolipin Biosynthesis CL(22:5(4Z,7Z,10Z,13Z,16Z)/18:1(9Z)/22:5(7Z,10Z,13Z,16Z,19Z)/22:6(4Z,7Z,10Z,13Z,16Z,19Z)) (SMP0080125); Cardiolipin Biosynthesis CL(22:5(4Z,7Z,10Z,13Z,16Z)/18:1(9Z)/22:6(4Z,7Z,10Z,13Z,16Z,19Z)/18:1(11Z)) (SMP0080126); Cardiolipin Biosynthesis CL(22:5(4Z,7Z,10Z,13Z,16Z)/18:1(9Z)/22:6(4Z,7Z,10Z,13Z,16Z,19Z)/18:1(9Z)) (SMP0080127); Cardiolipin Biosynthesis CL(22:5(4Z,7Z,10Z,13Z,16Z)/18:1(9Z)/22:6(4Z,7Z,10Z,13Z,16Z,19Z)/22:5(4Z,7Z,10Z,13Z,16Z)) (SMP0080128); Cardiolipin Biosynthesis CL(22:5(4Z,7Z,10Z,13Z,16Z)/18:1(9Z)/22:6(4Z,7Z,10Z,13Z,16Z,19Z)/22:5(7Z,10Z,13Z,16Z,19Z)) (SMP0080129); Cardiolipin Biosynthesis CL(22:5(4Z,7Z,10Z,13Z,16Z)/18:1(9Z)/22:6(4Z,7Z,10Z,13Z,16Z,19Z)/22:6(4Z,7Z,10Z,13Z,16Z,19Z)) (SMP0080130); Cardiolipin Biosynthesis CL(22:5(4Z,7Z,10Z,13Z,16Z)/18:2(9Z,12Z)/18:2(9Z,12Z)/18:1(11Z)) (SMP0080131); Cardiolipin Biosynthesis CL(22:5(4Z,7Z,10Z,13Z,16Z)/18:2(9Z,12Z)/18:2(9Z,12Z)/18:1(9Z)) (SMP0080132); Cardiolipin Biosynthesis CL(22:5(4Z,7Z,10Z,13Z,16Z)/18:2(9Z,12Z)/22:5(4Z,7Z,10Z,13Z,16Z)/18:2(9Z,12Z)) (SMP0080133); Cardiolipin Biosynthesis CL(22:5(4Z,7Z,10Z,13Z,16Z)/18:2(9Z,12Z)/22:5(4Z,7Z,10Z,13Z,16Z)/20:4(5Z,8Z,11Z,14Z)) (SMP0080134); Cardiolipin Biosynthesis CL(22:5(4Z,7Z,10Z,13Z,16Z)/18:2(9Z,12Z)/22:5(4Z,7Z,10Z,13Z,16Z)/22:5(4Z,7Z,10Z,13Z,16Z)) (SMP0080135); Cardiolipin Biosynthesis CL(22:5(4Z,7Z,10Z,13Z,16Z)/18:2(9Z,12Z)/22:5(4Z,7Z,10Z,13Z,16Z)/22:5(7Z,10Z,13Z,16Z,19Z)) (SMP0080136); Cardiolipin Biosynthesis CL(22:5(4Z,7Z,10Z,13Z,16Z)/18:2(9Z,12Z)/22:5(4Z,7Z,10Z,13Z,16Z)/22:6(4Z,7Z,10Z,13Z,16Z,19Z)) (SMP0080137); Cardiolipin Biosynthesis CL(22:5(4Z,7Z,10Z,13Z,16Z)/18:2(9Z,12Z)/22:5(7Z,10Z,13Z,16Z,19Z)/16:0) (SMP0080138); Cardiolipin Biosynthesis CL(22:5(4Z,7Z,10Z,13Z,16Z)/18:2(9Z,12Z)/22:5(7Z,10Z,13Z,16Z,19Z)/16:1(9Z)) (SMP0080139); Cardiolipin Biosynthesis CL(22:5(4Z,7Z,10Z,13Z,16Z)/18:2(9Z,12Z)/22:5(7Z,10Z,13Z,16Z,19Z)/18:0) (SMP0080140); Cardiolipin Biosynthesis CL(22:5(4Z,7Z,10Z,13Z,16Z)/18:2(9Z,12Z)/22:5(7Z,10Z,13Z,16Z,19Z)/18:1(11Z)) (SMP0080141); Cardiolipin Biosynthesis CL(22:5(4Z,7Z,10Z,13Z,16Z)/18:2(9Z,12Z)/22:5(7Z,10Z,13Z,16Z,19Z)/18:1(9Z)) (SMP0080142); Cardiolipin Biosynthesis CL(22:5(4Z,7Z,10Z,13Z,16Z)/18:2(9Z,12Z)/22:5(7Z,10Z,13Z,16Z,19Z)/18:2(9Z,12Z)) (SMP0080143); Cardiolipin Biosynthesis CL(22:5(4Z,7Z,10Z,13Z,16Z)/18:2(9Z,12Z)/22:5(7Z,10Z,13Z,16Z,19Z)/20:4(5Z,8Z,11Z,14Z)) (SMP0080144); Cardiolipin Biosynthesis CL(22:5(4Z,7Z,10Z,13Z,16Z)/18:2(9Z,12Z)/22:5(7Z,10Z,13Z,16Z,19Z)/22:5(4Z,7Z,10Z,13Z,16Z)) (SMP0080145); Cardiolipin Biosynthesis CL(22:5(4Z,7Z,10Z,13Z,16Z)/18:2(9Z,12Z)/22:5(7Z,10Z,13Z,16Z,19Z)/22:5(7Z,10Z,13Z,16Z,19Z)) (SMP0080146); Cardiolipin Biosynthesis CL(22:5(4Z,7Z,10Z,13Z,16Z)/18:2(9Z,12Z)/22:5(7Z,10Z,13Z,16Z,19Z)/22:6(4Z,7Z,10Z,13Z,16Z,19Z)) (SMP0080147); Cardiolipin Biosynthesis CL(22:5(4Z,7Z,10Z,13Z,16Z)/18:2(9Z,12Z)/22:6(4Z,7Z,10Z,13Z,16Z,19Z)/18:2(9Z,12Z)) (SMP0080148); Cardiolipin Biosynthesis CL(22:5(4Z,7Z,10Z,13Z,16Z)/18:2(9Z,12Z)/22:6(4Z,7Z,10Z,13Z,16Z,19Z)/22:5(4Z,7Z,10Z,13Z,16Z)) (SMP0080149); Cardiolipin Biosynthesis CL(22:5(4Z,7Z,10Z,13Z,16Z)/18:2(9Z,12Z)/22:6(4Z,7Z,10Z,13Z,16Z,19Z)/22:5(7Z,10Z,13Z,16Z,19Z)) (SMP0080150); Cardiolipin Biosynthesis CL(22:5(4Z,7Z,10Z,13Z,16Z)/18:2(9Z,12Z)/22:6(4Z,7Z,10Z,13Z,16Z,19Z)/22:6(4Z,7Z,10Z,13Z,16Z,19Z)) (SMP0080151); Cardiolipin Biosynthesis CL(22:5(4Z,7Z,10Z,13Z,16Z)/20:4(5Z,8Z,11Z,14Z)/22:5(4Z,7Z,10Z,13Z,16Z)/20:4(5Z,8Z,11Z,14Z)) (SMP0080152); Cardiolipin Biosynthesis CL(22:5(4Z,7Z,10Z,13Z,16Z)/20:4(5Z,8Z,11Z,14Z)/22:5(4Z,7Z,10Z,13Z,16Z)/22:5(4Z,7Z,10Z,13Z,16Z)) (SMP0080153); Cardiolipin Biosynthesis CL(22:5(4Z,7Z,10Z,13Z,16Z)/20:4(5Z,8Z,11Z,14Z)/22:5(4Z,7Z,10Z,13Z,16Z)/22:5(7Z,10Z,13Z,16Z,19Z)) (SMP0080154); Cardiolipin Biosynthesis CL(22:5(4Z,7Z,10Z,13Z,16Z)/20:4(5Z,8Z,11Z,14Z)/22:5(4Z,7Z,10Z,13Z,16Z)/22:6(4Z,7Z,10Z,13Z,16Z,19Z)) (SMP0080155); Cardiolipin Biosynthesis CL(22:5(4Z,7Z,10Z,13Z,16Z)/20:4(5Z,8Z,11Z,14Z)/22:5(7Z,10Z,13Z,16Z,19Z)/16:0) (SMP0080156); Cardiolipin Biosynthesis CL(22:5(4Z,7Z,10Z,13Z,16Z)/20:4(5Z,8Z,11Z,14Z)/22:5(7Z,10Z,13Z,16Z,19Z)/16:1(9Z)) (SMP0080157); Cardiolipin Biosynthesis CL(22:5(4Z,7Z,10Z,13Z,16Z)/20:4(5Z,8Z,11Z,14Z)/22:5(7Z,10Z,13Z,16Z,19Z)/18:0) (SMP0080158); Cardiolipin Biosynthesis CL(22:5(4Z,7Z,10Z,13Z,16Z)/20:4(5Z,8Z,11Z,14Z)/22:5(7Z,10Z,13Z,16Z,19Z)/18:1(11Z)) (SMP0080159); Cardiolipin Biosynthesis CL(22:5(4Z,7Z,10Z,13Z,16Z)/20:4(5Z,8Z,11Z,14Z)/22:5(7Z,10Z,13Z,16Z,19Z)/18:1(9Z)) (SMP0080160); Cardiolipin Biosynthesis CL(22:5(4Z,7Z,10Z,13Z,16Z)/20:4(5Z,8Z,11Z,14Z)/22:5(7Z,10Z,13Z,16Z,19Z)/18:2(9Z,12Z)) (SMP0080161); Cardiolipin Biosynthesis CL(22:5(4Z,7Z,10Z,13Z,16Z)/20:4(5Z,8Z,11Z,14Z)/22:5(7Z,10Z,13Z,16Z,19Z)/20:4(5Z,8Z,11Z,14Z)) (SMP0080162); Cardiolipin Biosynthesis CL(22:5(4Z,7Z,10Z,13Z,16Z)/20:4(5Z,8Z,11Z,14Z)/22:5(7Z,10Z,13Z,16Z,19Z)/22:5(4Z,7Z,10Z,13Z,16Z)) (SMP0080163); Cardiolipin Biosynthesis CL(22:5(4Z,7Z,10Z,13Z,16Z)/20:4(5Z,8Z,11Z,14Z)/22:5(7Z,10Z,13Z,16Z,19Z)/22:5(7Z,10Z,13Z,16Z,19Z)) (SMP0080164); Cardiolipin Biosynthesis CL(22:5(4Z,7Z,10Z,13Z,16Z)/20:4(5Z,8Z,11Z,14Z)/22:5(7Z,10Z,13Z,16Z,19Z)/22:6(4Z,7Z,10Z,13Z,16Z,19Z)) (SMP0080165); Cardiolipin Biosynthesis CL(22:5(4Z,7Z,10Z,13Z,16Z)/20:4(5Z,8Z,11Z,14Z)/22:6(4Z,7Z,10Z,13Z,16Z,19Z)/20:4(5Z,8Z,11Z,14Z)) (SMP0080166); Cardiolipin Biosynthesis CL(22:5(4Z,7Z,10Z,13Z,16Z)/20:4(5Z,8Z,11Z,14Z)/22:6(4Z,7Z,10Z,13Z,16Z,19Z)/22:5(4Z,7Z,10Z,13Z,16Z)) (SMP0080167); Cardiolipin Biosynthesis CL(22:5(4Z,7Z,10Z,13Z,16Z)/20:4(5Z,8Z,11Z,14Z)/22:6(4Z,7Z,10Z,13Z,16Z,19Z)/22:5(7Z,10Z,13Z,16Z,19Z)) (SMP0080168); Cardiolipin Biosynthesis CL(22:5(4Z,7Z,10Z,13Z,16Z)/20:4(5Z,8Z,11Z,14Z)/22:6(4Z,7Z,10Z,13Z,16Z,19Z)/22:6(4Z,7Z,10Z,13Z,16Z,19Z)) (SMP0080169); Cardiolipin Biosynthesis CL(22:5(4Z,7Z,10Z,13Z,16Z)/22:5(4Z,7Z,10Z,13Z,16Z)/22:5(4Z,7Z,10Z,13Z,16Z)/22:5(4Z,7Z,10Z,13Z,16Z)) (SMP0080170); Cardiolipin Biosynthesis CL(22:5(4Z,7Z,10Z,13Z,16Z)/22:5(4Z,7Z,10Z,13Z,16Z)/22:5(4Z,7Z,10Z,13Z,16Z)/22:5(7Z,10Z,13Z,16Z,19Z)) (SMP0080171); Cardiolipin Biosynthesis CL(22:5(4Z,7Z,10Z,13Z,16Z)/22:5(4Z,7Z,10Z,13Z,16Z)/22:5(4Z,7Z,10Z,13Z,16Z)/22:6(4Z,7Z,10Z,13Z,16Z,19Z)) (SMP0080172); Cardiolipin Biosynthesis CL(22:5(4Z,7Z,10Z,13Z,16Z)/22:5(4Z,7Z,10Z,13Z,16Z)/22:5(7Z,10Z,13Z,16Z,19Z)/16:0) (SMP0080173); Cardiolipin Biosynthesis CL(22:5(4Z,7Z,10Z,13Z,16Z)/22:5(4Z,7Z,10Z,13Z,16Z)/22:5(7Z,10Z,13Z,16Z,19Z)/16:1(9Z)) (SMP0080174); Cardiolipin Biosynthesis CL(22:5(4Z,7Z,10Z,13Z,16Z)/22:5(4Z,7Z,10Z,13Z,16Z)/22:5(7Z,10Z,13Z,16Z,19Z)/18:0) (SMP0080175); Cardiolipin Biosynthesis CL(22:5(4Z,7Z,10Z,13Z,16Z)/22:5(4Z,7Z,10Z,13Z,16Z)/22:5(7Z,10Z,13Z,16Z,19Z)/18:1(11Z)) (SMP0080176); Cardiolipin Biosynthesis CL(22:5(4Z,7Z,10Z,13Z,16Z)/22:5(4Z,7Z,10Z,13Z,16Z)/22:5(7Z,10Z,13Z,16Z,19Z)/18:1(9Z)) (SMP0080177); Cardiolipin Biosynthesis CL(22:5(4Z,7Z,10Z,13Z,16Z)/22:5(4Z,7Z,10Z,13Z,16Z)/22:5(7Z,10Z,13Z,16Z,19Z)/18:2(9Z,12Z)) (SMP0080178); Cardiolipin Biosynthesis CL(22:5(4Z,7Z,10Z,13Z,16Z)/22:5(4Z,7Z,10Z,13Z,16Z)/22:5(7Z,10Z,13Z,16Z,19Z)/20:4(5Z,8Z,11Z,14Z)) (SMP0080179); Cardiolipin Biosynthesis CL(22:5(4Z,7Z,10Z,13Z,16Z)/22:5(4Z,7Z,10Z,13Z,16Z)/22:5(7Z,10Z,13Z,16Z,19Z)/22:5(4Z,7Z,10Z,13Z,16Z)) (SMP0080180); Cardiolipin Biosynthesis CL(22:5(4Z,7Z,10Z,13Z,16Z)/22:5(4Z,7Z,10Z,13Z,16Z)/22:5(7Z,10Z,13Z,16Z,19Z)/22:5(7Z,10Z,13Z,16Z,19Z)) (SMP0080181); Cardiolipin Biosynthesis CL(22:5(4Z,7Z,10Z,13Z,16Z)/22:5(4Z,7Z,10Z,13Z,16Z)/22:5(7Z,10Z,13Z,16Z,19Z)/22:6(4Z,7Z,10Z,13Z,16Z,19Z)) (SMP0080182); Cardiolipin Biosynthesis CL(22:5(4Z,7Z,10Z,13Z,16Z)/22:5(4Z,7Z,10Z,13Z,16Z)/22:6(4Z,7Z,10Z,13Z,16Z,19Z)/16:0) (SMP0080183); Cardiolipin Biosynthesis CL(22:5(4Z,7Z,10Z,13Z,16Z)/22:5(4Z,7Z,10Z,13Z,16Z)/22:6(4Z,7Z,10Z,13Z,16Z,19Z)/16:1(9Z)) (SMP0080184); Cardiolipin Biosynthesis CL(22:5(4Z,7Z,10Z,13Z,16Z)/22:5(4Z,7Z,10Z,13Z,16Z)/22:6(4Z,7Z,10Z,13Z,16Z,19Z)/18:0) (SMP0080185); Cardiolipin Biosynthesis CL(22:5(4Z,7Z,10Z,13Z,16Z)/22:5(4Z,7Z,10Z,13Z,16Z)/22:6(4Z,7Z,10Z,13Z,16Z,19Z)/18:1(11Z)) (SMP0080186); Cardiolipin Biosynthesis CL(22:5(4Z,7Z,10Z,13Z,16Z)/22:5(4Z,7Z,10Z,13Z,16Z)/22:6(4Z,7Z,10Z,13Z,16Z,19Z)/18:1(9Z)) (SMP0080187); Cardiolipin Biosynthesis CL(22:5(4Z,7Z,10Z,13Z,16Z)/22:5(4Z,7Z,10Z,13Z,16Z)/22:6(4Z,7Z,10Z,13Z,16Z,19Z)/18:2(9Z,12Z)) (SMP0080188); Cardiolipin Biosynthesis CL(22:5(4Z,7Z,10Z,13Z,16Z)/22:5(4Z,7Z,10Z,13Z,16Z)/22:6(4Z,7Z,10Z,13Z,16Z,19Z)/20:4(5Z,8Z,11Z,14Z)) (SMP0080189); Cardiolipin Biosynthesis CL(22:5(4Z,7Z,10Z,13Z,16Z)/22:5(4Z,7Z,10Z,13Z,16Z)/22:6(4Z,7Z,10Z,13Z,16Z,19Z)/22:5(4Z,7Z,10Z,13Z,16Z)) (SMP0080190); Cardiolipin Biosynthesis CL(22:5(4Z,7Z,10Z,13Z,16Z)/22:5(4Z,7Z,10Z,13Z,16Z)/22:6(4Z,7Z,10Z,13Z,16Z,19Z)/22:5(7Z,10Z,13Z,16Z,19Z)) (SMP0080191); Cardiolipin Biosynthesis CL(22:5(4Z,7Z,10Z,13Z,16Z)/22:5(4Z,7Z,10Z,13Z,16Z)/22:6(4Z,7Z,10Z,13Z,16Z,19Z)/22:6(4Z,7Z,10Z,13Z,16Z,19Z)) (SMP0080192); Cardiolipin Biosynthesis CL(22:5(4Z,7Z,10Z,13Z,16Z)/22:5(7Z,10Z,13Z,16Z,19Z)/22:5(4Z,7Z,10Z,13Z,16Z)/22:5(7Z,10Z,13Z,16Z,19Z)) (SMP0080193); Cardiolipin Biosynthesis CL(22:5(4Z,7Z,10Z,13Z,16Z)/22:5(7Z,10Z,13Z,16Z,19Z)/22:5(4Z,7Z,10Z,13Z,16Z)/22:6(4Z,7Z,10Z,13Z,16Z,19Z)) (SMP0080194); Cardiolipin Biosynthesis CL(22:5(4Z,7Z,10Z,13Z,16Z)/22:5(7Z,10Z,13Z,16Z,19Z)/22:5(7Z,10Z,13Z,16Z,19Z)/16:0) (SMP0080195); Cardiolipin Biosynthesis CL(22:5(4Z,7Z,10Z,13Z,16Z)/22:5(7Z,10Z,13Z,16Z,19Z)/22:5(7Z,10Z,13Z,16Z,19Z)/16:1(9Z)) (SMP0080196); Cardiolipin Biosynthesis CL(22:5(4Z,7Z,10Z,13Z,16Z)/22:5(7Z,10Z,13Z,16Z,19Z)/22:5(7Z,10Z,13Z,16Z,19Z)/18:0) (SMP0080197); Cardiolipin Biosynthesis CL(22:5(4Z,7Z,10Z,13Z,16Z)/22:5(7Z,10Z,13Z,16Z,19Z)/22:5(7Z,10Z,13Z,16Z,19Z)/18:1(11Z)) (SMP0080198); Cardiolipin Biosynthesis CL(22:5(4Z,7Z,10Z,13Z,16Z)/22:5(7Z,10Z,13Z,16Z,19Z)/22:5(7Z,10Z,13Z,16Z,19Z)/18:1(9Z)) (SMP0080199); Cardiolipin Biosynthesis CL(22:5(4Z,7Z,10Z,13Z,16Z)/22:5(7Z,10Z,13Z,16Z,19Z)/22:5(7Z,10Z,13Z,16Z,19Z)/18:2(9Z,12Z)) (SMP0080200); Cardiolipin Biosynthesis CL(22:5(4Z,7Z,10Z,13Z,16Z)/22:5(7Z,10Z,13Z,16Z,19Z)/22:5(7Z,10Z,13Z,16Z,19Z)/20:4(5Z,8Z,11Z,14Z)) (SMP0080201); Cardiolipin Biosynthesis CL(22:5(4Z,7Z,10Z,13Z,16Z)/22:5(7Z,10Z,13Z,16Z,19Z)/22:5(7Z,10Z,13Z,16Z,19Z)/22:5(4Z,7Z,10Z,13Z,16Z)) (SMP0080202); Cardiolipin Biosynthesis CL(22:5(4Z,7Z,10Z,13Z,16Z)/22:5(7Z,10Z,13Z,16Z,19Z)/22:5(7Z,10Z,13Z,16Z,19Z)/22:5(7Z,10Z,13Z,16Z,19Z)) (SMP0080203); Cardiolipin Biosynthesis CL(22:5(4Z,7Z,10Z,13Z,16Z)/22:5(7Z,10Z,13Z,16Z,19Z)/22:5(7Z,10Z,13Z,16Z,19Z)/22:6(4Z,7Z,10Z,13Z,16Z,19Z)) (SMP0080204); Cardiolipin Biosynthesis CL(22:5(4Z,7Z,10Z,13Z,16Z)/22:5(7Z,10Z,13Z,16Z,19Z)/22:6(4Z,7Z,10Z,13Z,16Z,19Z)/16:0) (SMP0080205); Cardiolipin Biosynthesis CL(22:5(4Z,7Z,10Z,13Z,16Z)/22:5(7Z,10Z,13Z,16Z,19Z)/22:6(4Z,7Z,10Z,13Z,16Z,19Z)/16:1(9Z)) (SMP0080206); Cardiolipin Biosynthesis CL(22:5(4Z,7Z,10Z,13Z,16Z)/22:5(7Z,10Z,13Z,16Z,19Z)/22:6(4Z,7Z,10Z,13Z,16Z,19Z)/18:0) (SMP0080207); Cardiolipin Biosynthesis CL(22:5(4Z,7Z,10Z,13Z,16Z)/22:5(7Z,10Z,13Z,16Z,19Z)/22:6(4Z,7Z,10Z,13Z,16Z,19Z)/18:1(11Z)) (SMP0080208); Cardiolipin Biosynthesis CL(22:5(4Z,7Z,10Z,13Z,16Z)/22:5(7Z,10Z,13Z,16Z,19Z)/22:6(4Z,7Z,10Z,13Z,16Z,19Z)/18:1(9Z)) (SMP0080209); Cardiolipin Biosynthesis CL(22:5(4Z,7Z,10Z,13Z,16Z)/22:5(7Z,10Z,13Z,16Z,19Z)/22:6(4Z,7Z,10Z,13Z,16Z,19Z)/18:2(9Z,12Z)) (SMP0080210); Cardiolipin Biosynthesis CL(22:5(4Z,7Z,10Z,13Z,16Z)/22:5(7Z,10Z,13Z,16Z,19Z)/22:6(4Z,7Z,10Z,13Z,16Z,19Z)/20:4(5Z,8Z,11Z,14Z)) (SMP0080211); Cardiolipin Biosynthesis CL(22:5(4Z,7Z,10Z,13Z,16Z)/22:5(7Z,10Z,13Z,16Z,19Z)/22:6(4Z,7Z,10Z,13Z,16Z,19Z)/22:5(4Z,7Z,10Z,13Z,16Z)) (SMP0080212); Cardiolipin Biosynthesis CL(22:5(4Z,7Z,10Z,13Z,16Z)/22:5(7Z,10Z,13Z,16Z,19Z)/22:6(4Z,7Z,10Z,13Z,16Z,19Z)/22:5(7Z,10Z,13Z,16Z,19Z)) (SMP0080213); Cardiolipin Biosynthesis CL(22:5(4Z,7Z,10Z,13Z,16Z)/22:5(7Z,10Z,13Z,16Z,19Z)/22:6(4Z,7Z,10Z,13Z,16Z,19Z)/22:6(4Z,7Z,10Z,13Z,16Z,19Z)) (SMP0080214); Cardiolipin Biosynthesis CL(22:5(4Z,7Z,10Z,13Z,16Z)/22:6(4Z,7Z,10Z,13Z,16Z,19Z)/22:5(4Z,7Z,10Z,13Z,16Z)/22:6(4Z,7Z,10Z,13Z,16Z,19Z)) (SMP0080215); Cardiolipin Biosynthesis CL(22:5(4Z,7Z,10Z,13Z,16Z)/22:6(4Z,7Z,10Z,13Z,16Z,19Z)/22:5(7Z,10Z,13Z,16Z,19Z)/16:0) (SMP0080216); Cardiolipin Biosynthesis CL(22:5(4Z,7Z,10Z,13Z,16Z)/22:6(4Z,7Z,10Z,13Z,16Z,19Z)/22:5(7Z,10Z,13Z,16Z,19Z)/16:1(9Z)) (SMP0080217); Cardiolipin Biosynthesis CL(22:5(4Z,7Z,10Z,13Z,16Z)/22:6(4Z,7Z,10Z,13Z,16Z,19Z)/22:5(7Z,10Z,13Z,16Z,19Z)/18:0) (SMP0080218); Cardiolipin Biosynthesis CL(22:5(4Z,7Z,10Z,13Z,16Z)/22:6(4Z,7Z,10Z,13Z,16Z,19Z)/22:5(7Z,10Z,13Z,16Z,19Z)/18:1(11Z)) (SMP0080219); Cardiolipin Biosynthesis CL(22:5(4Z,7Z,10Z,13Z,16Z)/22:6(4Z,7Z,10Z,13Z,16Z,19Z)/22:5(7Z,10Z,13Z,16Z,19Z)/18:1(9Z)) (SMP0080220); Cardiolipin Biosynthesis CL(22:5(4Z,7Z,10Z,13Z,16Z)/22:6(4Z,7Z,10Z,13Z,16Z,19Z)/22:5(7Z,10Z,13Z,16Z,19Z)/18:2(9Z,12Z)) (SMP0080221); Cardiolipin Biosynthesis CL(22:5(4Z,7Z,10Z,13Z,16Z)/22:6(4Z,7Z,10Z,13Z,16Z,19Z)/22:5(7Z,10Z,13Z,16Z,19Z)/20:4(5Z,8Z,11Z,14Z)) (SMP0080222); Cardiolipin Biosynthesis CL(22:5(4Z,7Z,10Z,13Z,16Z)/22:6(4Z,7Z,10Z,13Z,16Z,19Z)/22:5(7Z,10Z,13Z,16Z,19Z)/22:5(4Z,7Z,10Z,13Z,16Z)) (SMP0080223); Cardiolipin Biosynthesis CL(22:5(4Z,7Z,10Z,13Z,16Z)/22:6(4Z,7Z,10Z,13Z,16Z,19Z)/22:5(7Z,10Z,13Z,16Z,19Z)/22:5(7Z,10Z,13Z,16Z,19Z)) (SMP0080224); Cardiolipin Biosynthesis CL(22:5(4Z,7Z,10Z,13Z,16Z)/22:6(4Z,7Z,10Z,13Z,16Z,19Z)/22:5(7Z,10Z,13Z,16Z,19Z)/22:6(4Z,7Z,10Z,13Z,16Z,19Z)) (SMP0080225); Cardiolipin Biosynthesis CL(22:5(4Z,7Z,10Z,13Z,16Z)/22:6(4Z,7Z,10Z,13Z,16Z,19Z)/22:6(4Z,7Z,10Z,13Z,16Z,19Z)/16:0) (SMP0080226); Cardiolipin Biosynthesis CL(22:5(4Z,7Z,10Z,13Z,16Z)/22:6(4Z,7Z,10Z,13Z,16Z,19Z)/22:6(4Z,7Z,10Z,13Z,16Z,19Z)/16:1(9Z)) (SMP0080227); Cardiolipin Biosynthesis CL(22:5(4Z,7Z,10Z,13Z,16Z)/22:6(4Z,7Z,10Z,13Z,16Z,19Z)/22:6(4Z,7Z,10Z,13Z,16Z,19Z)/18:0) (SMP0080228); Cardiolipin Biosynthesis CL(22:5(4Z,7Z,10Z,13Z,16Z)/22:6(4Z,7Z,10Z,13Z,16Z,19Z)/22:6(4Z,7Z,10Z,13Z,16Z,19Z)/18:1(11Z)) (SMP0080229); Cardiolipin Biosynthesis CL(22:5(4Z,7Z,10Z,13Z,16Z)/22:6(4Z,7Z,10Z,13Z,16Z,19Z)/22:6(4Z,7Z,10Z,13Z,16Z,19Z)/18:1(9Z)) (SMP0080230); Cardiolipin Biosynthesis CL(22:5(4Z,7Z,10Z,13Z,16Z)/22:6(4Z,7Z,10Z,13Z,16Z,19Z)/22:6(4Z,7Z,10Z,13Z,16Z,19Z)/18:2(9Z,12Z)) (SMP0080231)

Protein: Dihydroxyacetone phosphate acyltransferase (gene GNPAT, UniProt A4IF87, BMDBP00212) (part 14 of 47)